Ortholog: (11Z)-hexadec-11-enoyl-CoA conjugase
KEGG ortholog K21709
Symbol: DESAT1
EC: 1.14.19.15

Functional classification:
- KEGG Orthology (KO) > Not Included in Pathway or Brite > Unclassified: metabolism > Enzymes with EC numbers
- Enzymes > 1. Oxidoreductases > 1.14  Acting on paired donors, with incorporation or reduction of molecular oxygen > 1.14.19  With oxidation of a pair of donors resulting in the reduction of O2 to two molecules of water > 1.14.19.15  (11Z)-hexadec-11-enoyl-CoA conjugase

References:
- Moto K et al. Involvement of a bifunctional fatty-acyl desaturase in the biosynthesis of the silkmoth, Bombyx mori, sex pheromone. Proc Natl Acad Sci U S A 101:8631-6 (2004) doi:10.1073/pnas.0402056101
